Rbp4 (MGI:MGI:97879)
Organism: Mus musculus
Type: Gene Ontology causal activity model

Annotated activities:
- Rbp4 acts causally upstream of or within retinol transport [PMID 15314099]
- Rbp4 acts causally upstream of or within detection of light stimulus involved in visual perception [PMID 12484775]
- Rbp4 acts causally upstream of or within embryo development [PMID 18093970]
- Rbp4 acts causally upstream of or within vitamin A import into cell (occurs in optic cup) [PMID 12484775]
- Rbp4 acts causally upstream of or within spermatogenesis [PMID 16586441]
- Rbp4 acts causally upstream of or within retinal metabolic process [PMID 11562477]
- Rbp4 acts causally upstream of or within retina development in camera-type eye [PMID 11562477]
- Rbp4 acts causally upstream of or within male gonad development [PMID 16586441]
- Rbp4 acts causally upstream of or within response to insulin [PMID 16034410]
- Rbp4 acts causally upstream of or within retinol metabolic process [PMID 18093970]
- Rbp4 has protein binding; input Stra6l [PMID 23105095]
- Rbp4 has protein binding; input Ttr [PMID 23105095]
- Rbp4 has protein binding; input Stra6 [PMID 23105095]
- Rbp4 has retinol binding [PMID 12484775]